Organism: Homo sapiens
Source: PhosphoSitePlus regulatory sites

Modified sites with a known effect (1):
- K11 sumoylation: EKPKEGVkTENNDHI | process: transcription, induced | PMID 29891701

Protein: SUMO2 (small ubiquitin like modifier 2)
Protein type: Ubiquitin-like modifier
UniProt: P61956
